Text mining of the figure suggests these Homo sapiens genes: HDAC9, HDAC5, HDAC3, HDAC4, HDAC6, HDAC10, SIRT5, DNMT1, SIRT2, SIRT1, HDAC8, HDAC11, HDAC2, SIRT3, HDAC7, SIRT6, HDAC1, SIRT7, SIRT4

Caption: Schematic representation of the epigenetic modification and a hypothetical complex transcription. (A) Chromosome, (B) Nucleosome (DNA), (C) Histone, (D) Different components involving enzymes, co-activator, repressor and transcription factors essential for the histone modification. (E) H3 histone tail and their major component of epigenetic factors acetylation (a), methylation (m), and phosphorylation (p). (F) Schematic diagram shows pathway involved in the ethanol-induced epigenetic changes and role of methylation and leading to the expression of genes and proteins. (1) Ethanol exposure of nerve cells (environmental stimuli), (2) these external stimuli result in changes in downstream genes and kinase signaling pathway. (3) Histone Modification (Acetylation, methylation and phosphorylation) and their responsible enzymes. (4) Transcriptional regulation and gene expression, (5) translation (protein expression), (6) altered cellular function. HAT- histrone acetyl transferase; HDAC- histone deacetylase; HDM-histone demethylase; HMT-histone methyl transferase. The model was adapted and modified from Shukla et al. ().
Paper: Alcohol and NMDA receptor: current research and future direction. Raman Chandrasekar. Front Mol Neurosci. 2013;6:14. PMC3664776, F8
Pathway figure: The epigenetic modification and a hypothetical complex transcription
